JPH2 (junctophilin 2)
Signalling relations curated in SPIKE. Organism: Homo sapiens.

- Upstream: E2F4 activates (+) JPH2 by transcription regulation. CDTYPE:UNKNOWN_TRANSITION
CELLDESIGNER_TYPE: TRANSCRIPTIONGenerated from Curie catalysis cre1126 and reaction (re1126) [Calzone 2008, PMID 18319725]